Causal activity model. Organism: Mus musculus.

1. activity of Fkrp [mutant phenotype: PMID 27109613]
   is causally upstream of or within response to glucocorticoid [mutant phenotype: PMID 27109613]

2. activity of Fkrp [mutant phenotype: PMID 27109613]
   is causally upstream of or within response to xenobiotic stimulus [mutant phenotype: PMID 27109613]

3. activity of Fkrp [mutant phenotype: PMID 27109613]
   is causally upstream of or within step 4 (glycoprotein biosynthetic process) [mutant phenotype: PMID 27109613]

4. glycoprotein biosynthetic process

5. activity of Fkrp [mutant phenotype: PMID 27109613]
   is causally upstream of or within skeletal muscle tissue development [mutant phenotype: PMID 27109613]

6. activity of Fkrp [mutant phenotype: PMID 27109613]
   is causally upstream of or within bone mineralization [mutant phenotype: PMID 27109613]

Gene products: Fkrp

Model: Fkrp mouse PMID:27109613